Viridiplantae: enzymatic reactions outside pathways, EC 1.13

Source: PlantCyc

Reactions:
- 9'-cis-neoxanthin + dioxygen => 5,6-epoxy-3-hydroxy-9-apo-β-caroten-9-one + 3,5-dihydroxy-6,7-didehydro-12'-apo-β-caroten-12'-al (EC 1.13.11.71; RXN-7894)
   enzyme: 9'-cis-neoxanthin oxygenase [Arabidopsis thaliana], encoded by CCD1 (AT3G63520); evidence: PMID 16459333, 11316814. Note: The Arabidopsis thaliana gene CCD1 encodes a protein which was shown through heterologous expression in E. coli to have 9-cis-epoxy-carotenoid dioxygenase (NCED) activity. The enzyme has a wide spectrum of substrates, including β-carotene, lutein, zeaxanthin, and all-trans-violaxanthin. When those compounds are used as substrates, the major reaction product detected is 4,9-dimethyldodeca-2,4,6,8,10-pentaene-1,12-dial. The enzyme did not cleave as efficiently carotenoids containing 9-cis-double or allenic bonds.
- 9-cis-violaxanthin + dioxygen => 5,6-epoxy-3-hydroxy-9-apo-β-caroten-9-one + 5,6-epoxy-3-hydroxy-12'-apo-β-caroten-12'-al (EC 1.13.11.71; RXN-7891)
   enzyme: 9-cis-violaxanthin dioxygenase [Arabidopsis thaliana], encoded by CCD1 (AT3G63520); evidence: PMID 16459333, 11316814. Note: The Arabidopsis thaliana gene CCD1 encodes a protein which was shown through heterologous expression in E. coli to have 9-cis-epoxy-carotenoid dioxygenase (NCED) activity. The enzyme has a wide spectrum of substrates, including β-carotene, lutein, zeaxanthin, and all-trans-violaxanthin. When those compounds are used as substrates, the major reaction product detected is 4,9-dimethyldodeca-2,4,6,8,10-pentaene-1,12-dial. The enzyme did not cleave as efficiently carotenoids containing 9-cis-double or allenic bonds.
- α-linolenate + dioxygen <=> 2-R-hydroperoxy-linolenate (EC 1.13.11; RXNQT-4370)
   enzyme: linolenate α-dioxygenase [Arabidopsis thaliana], encoded by DOX2 (AT1G73680); evidence: PMID 19759339. Note: DOX2 can act on a number of different saturated and unsaturated fatty acids in enzyme assays of various lengths, ranging from C14:0 (tetradecanoate) and C18:3 (linoleate) and very long chain fatty acids like C30:0. It shows a preference for C14:0 (tetradecanoate), C18:1 (oleate), C18:2 (linoleate), and C18:3 (linoleate). Although it is found in a different phylogenetic clade from DOX1, it shows similar fatty acid α-dioxygenase activity.
- 9'-cis-neoxanthin + dioxygen => grasshopper ketone + 5,6-epoxy-3-hydroxy-12'-apo-β-caroten-12'-al (EC 1.13.11.71; RXN-7893)
   enzyme: 9'-cis-neoxanthin dioxygenase [Arabidopsis thaliana], encoded by CCD1 (AT3G63520); evidence: PMID 16459333, 11316814. Note: The Arabidopsis thaliana gene CCD1 encodes a protein which was shown through heterologous expression in E. coli to have 9-cis-epoxy-carotenoid dioxygenase (NCED) activity. The enzyme has a wide spectrum of substrates, including β-carotene, lutein, zeaxanthin, and all-trans-violaxanthin. When those compounds are used as substrates, the major reaction product detected is 4,9-dimethyldodeca-2,4,6,8,10-pentaene-1,12-dial. The enzyme did not cleave as efficiently carotenoids containing 9-cis-double or allenic bonds.
- 8'-apo-β-carotenal + dioxygen => β-ionone + 8',10-diapocarotene-8',10-dial (EC 1.13.11.71; RXN-7897)
   enzyme: β-apo-8'-carotenal dioxygenase [Arabidopsis thaliana], encoded by CCD1 (AT3G63520); evidence: PMID 16459333, 11316814. Note: The Arabidopsis thaliana gene CCD1 encodes a protein which was shown through heterologous expression in E. coli to have 9-cis-epoxy-carotenoid dioxygenase (NCED) activity. The enzyme has a wide spectrum of substrates, including β-carotene, lutein, zeaxanthin, and all-trans-violaxanthin. When those compounds are used as substrates, the major reaction product detected is 4,9-dimethyldodeca-2,4,6,8,10-pentaene-1,12-dial. The enzyme did not cleave as efficiently carotenoids containing 9-cis-double or allenic bonds.
- 3,5-dihydroxy-6,7-didehydro-12'-apo-β-caroten-12'-al + dioxygen => grasshopper ketone + 4,9-dimethyldodeca-2,4,6,8,10-pentaene-1,12-dial (EC 1.13.11.71; RXN-7895)
   enzyme: 3,5-dihydroxy-6,7-didehydro-12'-apo-β-caroten-12'-al dioxygenase [Arabidopsis thaliana], encoded by CCD1 (AT3G63520); evidence: PMID 16459333, 11316814. Note: The Arabidopsis thaliana gene CCD1 encodes a protein which was shown through heterologous expression in E. coli to have 9-cis-epoxy-carotenoid dioxygenase (NCED) activity. The enzyme has a wide spectrum of substrates, including β-carotene, lutein, zeaxanthin, and all-trans-violaxanthin. When those compounds are used as substrates, the major reaction product detected is 4,9-dimethyldodeca-2,4,6,8,10-pentaene-1,12-dial. The enzyme did not cleave as efficiently carotenoids containing 9-cis-double or allenic bonds.
- 5,6-epoxy-3-hydroxy-12'-apo-β-caroten-12'-al + dioxygen => 5,6-epoxy-3-hydroxy-9-apo-β-caroten-9-one + 4,9-dimethyldodeca-2,4,6,8,10-pentaene-1,12-dial (EC 1.13.11.71; RXN-7892)
   enzyme: 5,6-epoxy-3-hydroxy-12'-apo-β-caroten-12'-al dioxygenase [Arabidopsis thaliana], encoded by CCD1 (AT3G63520); evidence: PMID 16459333, 11316814. Note: The Arabidopsis thaliana gene CCD1 encodes a protein which was shown through heterologous expression in E. coli to have 9-cis-epoxy-carotenoid dioxygenase (NCED) activity. The enzyme has a wide spectrum of substrates, including β-carotene, lutein, zeaxanthin, and all-trans-violaxanthin. When those compounds are used as substrates, the major reaction product detected is 4,9-dimethyldodeca-2,4,6,8,10-pentaene-1,12-dial. The enzyme did not cleave as efficiently carotenoids containing 9-cis-double or allenic bonds.
- dioxygen + L-arginine => H2O + CO2 + 4-guanidinobutanamide (EC 1.13.12.1; ARGININE-2-MONOOXYGENASE-RXN)
   enzyme: arginine decarboxylase [Arabidopsis thaliana], encoded by ADC2 (AT4G34710)
- β-carotene + 2 dioxygen => 2 β-ionone + 4,9-dimethyldodeca-2,4,6,8,10-pentaene-1,12-dial (EC 1.13.11; RXN-7883)
   enzyme: β-carotene dioxygenase [Arabidopsis thaliana], encoded by CCD1 (AT3G63520); evidence: PMID 16459333, 11316814. Note: The Arabidopsis thaliana gene CCD1 encodes a protein which was shown through heterologous expression in E. coli to have 9-cis-epoxy-carotenoid dioxygenase (NCED) activity. The enzyme has a wide spectrum of substrates, including β-carotene, lutein, zeaxanthin, and all-trans-violaxanthin. When those compounds are used as substrates, the major reaction product detected is 4,9-dimethyldodeca-2,4,6,8,10-pentaene-1,12-dial. The enzyme did not cleave as efficiently carotenoids containing 9-cis-double or allenic bonds.
